Reaction: H2O + Glycine + 2 Ferricytochrome c <-> NH3 + Glyoxylate + 2 Ferrocytochrome c (SABIO-RK)